FKBP7 (Homo sapiens): relations recorded in HumanCyc
The pairs below are inferred automatically from reactions and complexes. Any citations are for those, not for the pair itself.

FKBP7 controls consumption of peptidylproline (omega=180).
FKBP7 controls production of peptidylproline (omega=0).